Organism: Prochlorococcus marinus (strain MIT 9303)

Member: Triosephosphate isomerase, gene tpiA (P9303_13911), UniProt A2C9H8, EC 5.3.1.1
  D-glyceraldehyde 3-phosphate = dihydroxyacetone phosphate [RHEA:18585]
  Location: Cytoplasm
  Function: Involved in the gluconeogenesis. Catalyzes stereospecifically the conversion of dihydroxyacetone phosphate (DHAP) to D-glyceraldehyde-3-phosphate (G3P).
  Evidence for the pathway: by sequence model

Pathway: gluconeogenesis (carbohydrate biosynthesis) in Prochlorococcus marinus (strain MIT 9303).
